Prcd mouse PMID:31628458
Organism: Mus musculus
Type: Gene Ontology causal activity model
Gene products: Prcd

Activities:
1. activity of Prcd [mutant phenotype: PMID 31628458]
   occurs in: retina [PMID 31628458]
   is causally upstream of or within microglial cell migration [mutant phenotype: PMID 31628458]

2. activity of Prcd [mutant phenotype: PMID 31628458]
   occurs in: pigmented retinal epithelium [PMID 31628458]
   is causally upstream of or within phagocytosis [mutant phenotype: PMID 31628458]

3. activity of Prcd [mutant phenotype: PMID 31628458]
   is causally upstream of or within photoreceptor cell outer segment organization [mutant phenotype: PMID 31628458]

4. activity of Prcd [mutant phenotype: PMID 31628458]
   is causally upstream of or within neural retina development [mutant phenotype: PMID 31628458]

5. activity of Prcd [mutant phenotype: PMID 31628458]
   is causally upstream of or within photoreceptor cell differentiation [mutant phenotype: PMID 31628458]

6. activity of Prcd [mutant phenotype: PMID 31628458]
   is causally upstream of or within vesicle organization [mutant phenotype: PMID 31628458]
Other statements:
- Prcd (located in photoreceptor outer segment) [direct assay: PMID 31628458]